EC 2.6.1.41: D-methionine--pyruvate transaminase

Other names: D-methionine aminotransferase; D-methionine--pyruvate aminotransferase
Class: Transferases (EC 2.-.-.-) > Transferring nitrogenous groups (EC 2.6.-.-) > Transaminases (EC 2.6.1.-)
Reaction catalysed:
- D-methionine + pyruvate = 4-methylsulfanyl-2-oxobutanoate + L-alanine
Rhea reactions: D-methionine + pyruvate = 4-methylsulfanyl-2-oxobutanoate + L-alanine (RHEA:23836)
Comments:
- Oxaloacetate can replace pyruvate.
